Reaction: N-Acetyl-L-methionine-R,S-sulfoxide-N-methylamide + Reduced thioredoxin <-> Oxidized thioredoxin + H2O + N-Acetyl-L-methionine-N-methylamide (SABIO-RK)

Neisseria meningitidis: peptide-methionine (S)-S-oxide reductase (EC 1.8.4.11).
  N-Acetyl-L-methionine-R,S-sulfoxide-N-methylamide + Reduced thioredoxin => Oxidized thioredoxin + H2O + N-Acetyl-L-methionine-N-methylamide; rate law Michaelis-Menten; recombinant; pH 8, 25 °C; concentration(Reduced thioredoxin) 0.0001 M, Km(N-Acetyl-L-methionine-R,S-sulfoxide-N-methylamide) 0.0006 ± 0.0002 M, kcat 3.4 ± 0.2 s^-1
Neisseria meningitidis: peptide-methionine (S)-S-oxide reductase (EC 1.8.4.11), msrAB (Q9JWM8). Source: Characterization of the amino acids involved in substrate specificity of methionine sulfoxide reductase A (PMID 17500063).
  N-Acetyl-L-methionine-R,S-sulfoxide-N-methylamide + Reduced thioredoxin => H2O + N-Acetyl-L-methionine-N-methylamide + Oxidized thioredoxin
  Reduced thioredoxin + N-Acetyl-L-methionine-R,S-sulfoxide-N-methylamide => Oxidized thioredoxin + N-Acetyl-L-methionine-N-methylamide + H2O
  values for wildtype MsrA, pH 8.0, 25.0 °C: Km(N-Acetyl-L-methionine-R,S-sulfoxide-N-methylamide) 0.0006 M, kcat(N-Acetyl-L-methionine-R,S-sulfoxide-N-methylamide) 3.4 s^-1
  values for mutant MsrA F52L, pH 8.0, 25.0 °C: Km(N-Acetyl-L-methionine-R,S-sulfoxide-N-methylamide) 0.039 M, kcat(N-Acetyl-L-methionine-R,S-sulfoxide-N-methylamide) 0.5 s^-1
  values for mutant MsrA W53A, pH 8.0, 25.0 °C: Km(N-Acetyl-L-methionine-R,S-sulfoxide-N-methylamide) 0.8 M, kcat(N-Acetyl-L-methionine-R,S-sulfoxide-N-methylamide) 0.3 s^-1
  values for mutant MsrA W53F, pH 8.0, 25.0 °C: Km(N-Acetyl-L-methionine-R,S-sulfoxide-N-methylamide) 0.036 M, kcat(N-Acetyl-L-methionine-R,S-sulfoxide-N-methylamide) 0.8 s^-1
  values for mutant MsrA H186A, pH 8.0, 25.0 °C: Km(N-Acetyl-L-methionine-R,S-sulfoxide-N-methylamide) 0.099 M, kcat(N-Acetyl-L-methionine-R,S-sulfoxide-N-methylamide) 2.6 s^-1
  values for mutant MsrA H186N, pH 8.0, 25.0 °C: Km(N-Acetyl-L-methionine-R,S-sulfoxide-N-methylamide) 0.0026 M, kcat(N-Acetyl-L-methionine-R,S-sulfoxide-N-methylamide) 3.1 s^-1
  values for mutant MsrA Y189A, pH 8.0, 25.0 °C: Km(N-Acetyl-L-methionine-R,S-sulfoxide-N-methylamide) 0.034 M, kcat(N-Acetyl-L-methionine-R,S-sulfoxide-N-methylamide) 2.5 s^-1
  values for mutant MsrA Y189F, pH 8.0, 25.0 °C: Km(N-Acetyl-L-methionine-R,S-sulfoxide-N-methylamide) 0.0003 M, kcat(N-Acetyl-L-methionine-R,S-sulfoxide-N-methylamide) 1.8 s^-1
  values for mutant MsrA D129A, pH 8.0, 25.0 °C: Km(N-Acetyl-L-methionine-R,S-sulfoxide-N-methylamide) 0.01 M, kcat(N-Acetyl-L-methionine-R,S-sulfoxide-N-methylamide) 1.7 s^-1
  values for mutant MsrA D129N, pH 8.0, 25.0 °C: Km(N-Acetyl-L-methionine-R,S-sulfoxide-N-methylamide) 0.006 M, kcat(N-Acetyl-L-methionine-R,S-sulfoxide-N-methylamide) 1.8 s^-1
  values for mutant MsrA Y197A, pH 8.0, 25.0 °C: Km(N-Acetyl-L-methionine-R,S-sulfoxide-N-methylamide) 0.0015 M, kcat(N-Acetyl-L-methionine-R,S-sulfoxide-N-methylamide) 1.3 s^-1
  values for mutant MsrA Y197F, pH 8.0, 25.0 °C: Km(N-Acetyl-L-methionine-R,S-sulfoxide-N-methylamide) 0.003 M, kcat(N-Acetyl-L-methionine-R,S-sulfoxide-N-methylamide) 3.5 s^-1